SynGO synapse annotation of Rps3a1
Organism: Mus musculus
Type: Gene Ontology causal activity model
Rationale: Supplemental table S1 contains 698 synaptic proteins identified in three different experimental approaches: isolated PSD preparation, MAGUK-associated signalling complexes (MASC) and AMPA receptor complexes (ARCs). RS3A_MOUSE was found in the isolated PSD fraction. For proteins coming from datasets derived from PSD (detergent-resistant synaptic junctions) preparations without defined selection / enrichment of the pre- or postsynaptic compartment we cannot assign these proteins to excitatory and/or inhibitory nor to the presynapse or / and postsynapse without further information.. Experimental description: Here we present a large-scale proteomic analysis of the postsynaptic proteome (PSP) of mouse brain. p.17

Annotated activities:
1. activity of Rps3a1 [cell fractionation, mass spectrometry: PMID 16635246]
   occurs in: synapse (part of brain) [PMID 16635246]

Gene products: Rps3a1